Organism: Saccharomyces cerevisiae S288C

Components:
- INO4 (Protein INO4, UniProt P13902)
- INO2 (Protein INO2, UniProt P26798)

Evidence: physical interaction evidence used in manual assertion (ECO:0000353); intact:EBI-2292098
References: PMID 8195172, PMID 7862526, PMID 28827025

Complex: INO2-INO4 transcription activation complex
Complex Portal accession: CPX-1277

Binds to a cis-acting promoter element, designated ICRE (inositol/choline-responsive element, consensus sequence WYTTCAYRTGS). Induces expression of CHO1, the enzyme responsible for the synthesis of phosphatidylethanolamine from CDP-diacylglycerol, under growth conditions when the level of phosphatidate is elevated and tethers the OPI1 repressor to the nuclear/endoplasmic reticulum membrane.

Gene Ontology: RNA polymerase II transcription factor complex (GO:0090575); positive regulation of transcription from RNA polymerase II promoter (GO:0045944); RNA polymerase II regulatory region sequence-specific DNA binding (GO:0000977); phospholipid biosynthetic process (GO:0008654)